Rps18: innate immunity interactions
Curated in InnateDB. Organism: Mus musculus.

- Eed physically associates with Rps18 (physical association). coimmunoprecipitation, stem cell, embryo, PMID 24457600